Pathway: pyrroloquinoline quinone biosynthesis
Organism: Methylococcus capsulatus (strain ATCC 33009 / NCIMB 11132 / Bath)

Class: Cofactor biosynthesis

Member: Coenzyme PQQ synthesis protein A, gene pqqA (MCA1445.1), UniProt Q608P4
  Function: Required for coenzyme pyrroloquinoline quinone (PQQ) biosynthesis. PQQ is probably formed by cross-linking a specific glutamate to a specific tyrosine residue and excising these residues from the peptide.
  Evidence for the pathway: by sequence model
Member: Coenzyme PQQ synthesis protein B, gene pqqB (MCA1446), UniProt Q608P3
  Function: May be involved in the transport of PQQ or its precursor to the periplasm, in association with PQQ biosynthesis, but is not absolutely required for this synthesis.
Member: PqqA binding protein, gene pqqD (MCA1448), UniProt Q608P1
  Function: Functions as a PqqA binding protein and presents PqqA to PqqE, in the pyrroloquinoline quinone (PQQ) biosynthetic pathway.
  Evidence for the pathway: by sequence model
Member: PqqA peptide cyclase, gene pqqE (MCA1449), UniProt Q608P0, EC 1.21.98.4
  [PQQ precursor protein] + S-adenosyl-L-methionine = E-Y cross-linked-[PQQ precursor protein] + 5'-deoxyadenosine + L-methionine + H(+) [RHEA:56836]
  Cofactors: [4Fe-4S] cluster
  Evidence for the pathway: by sequence model
